# Zur - Rhizobiales

Organism: Rhizobiales
Source: RegPrecise 3
Regulator type: Transcription factor
Regulation mode: repressor
Genomes: Mesorhizobium loti MAFF303099 (3 genes); Rhizobium sp. NGR234 (4 genes); Brucella melitensis 16M (5 genes); Agrobacterium tumefaciens str. C58 (Cereon) (10 genes); Rhizobium leguminosarum bv. viciae 3841 (10 genes); Bradyrhizobium japonicum USDA 110 (7 genes); Rhodopseudomonas palustris CGA009 (8 genes); Mesorhizobium sp. BNC1 (4 genes); Sinorhizobium meliloti 1021 (5 genes); Bartonella quintana str. Toulouse (3 genes); Bradyrhizobium sp. BTAi1 (9 genes); Nitrobacter winogradskyi Nb-255 (7 genes); Rhizobium etli CFN 42 (11 genes)
Most common sites: CTAATGTAATAACATCACATATC, TTGATGTAATAACATTACGTGCA, TGCACGTAATGTTATTACATCAA, CAGACGTTATAGCATAACGTAAT, GATATGTTATTTTATTACGCAAA, ATAACGTTATTTCATAACAAAAT

Regulated gene orthologs, most conserved first:
- znuC (Zinc ABC transporter, ATP-binding protein ZnuC): 9 of 13 genomes (mll8315, Atu3180, RL1047, bll7771, RPA0858, BQ01790, BBta_1339, Nwi_0914, RHE_CH00969)
- znuB (Zinc ABC transporter, inner membrane permease protein ZnuB): 9 of 13 genomes (mll8314, Atu3179, RL1048, bll7770, RPA0859, BQ01780, BBta_1340, Nwi_0915, RHE_CH00970)
- znuA (Zinc ABC transporter, periplasmic-binding protein ZnuA): 9 of 13 genomes (mll8313, Atu3178, RL1049, bll7769, RPA0860, BQ01770, BBta_1341, Nwi_0916, RHE_CH00971)
- yciC (Putative zinc chaperone, COG0523 family): 8 of 13 genomes (Atu4502, RL4148, bll7768, RPA0861, SMc03799, BBta_1342, Nwi_0917, RHE_CH03625)
- znuA2 (Zinc ABC transporter, periplasmic-binding protein ZnuA): 7 of 13 genomes (NGR_c17650, BMEII0178, Atu1521, RL3178, Meso_4006, SMc04245, RHE_CH02712)
- znuC2 (Zinc ABC transporter, ATP-binding protein ZnuC): 7 of 13 genomes (NGR_c17640, BMEII0177, Atu1520, RL3177, Meso_4005, SMc04244, RHE_CH02711)
- znuB2 (Zinc ABC transporter, inner membrane permease protein ZnuB): 7 of 13 genomes (NGR_c17630, BMEII0176, Atu1519, RL3176, Meso_4004, SMc04243, RHE_CH02710)
- zur (Zinc uptake regulation protein Zur): 7 of 13 genomes (NGR_c17620, BMEII0175, Atu1518, RL3175, Meso_4003, SMc04242, RHE_CH02709)
- PF00400 (Conserved hypothetical protein): 6 of 13 genomes (RL4149, bll7767, RPA0862, BBta_1343, Nwi_0918, RHE_CH03626)
- yciC2 (Putative Putative zinc chaperone, COG0523 family): 5 of 13 genomes (BMEII0179, Atu3181, RL3179, RPA1462, RHE_CH02713)
- PF11162 (Conserved hypothetical protein): 4 of 13 genomes (bll2461, RPA4384, BBta_2267, Nwi_2630)
- omr (Predicted zinc-regulated TonB-dependent outer membrane transporter): 4 of 13 genomes (bll2460, RPA4385, BBta_2266, Nwi_2631)
- zinT (Candidate zinc-binding lipoprotein ZinT): 2 of 13 genomes (Atu1049, RHE_PF00158)

Biological process: Zinc homeostasis
Effector: Zinc ion, (Zn2+)
Regulator family: FUR
